A KEGG ortholog group

Functional classification:
  KEGG Orthology (KO) > Brite Hierarchies > Protein families: genetic information processing > Ubiquitin system
  Ubiquitin system > Ubiquitin ligases (E3) > Multi subunit type E3 > SCF complex > Target recognizing subunit (F-box)

Name of this ortholog: F-box/TPR repeat protein Pof3
KEGG ortholog K15069
Symbol: POF3

Genes in model organisms:
  Schizosaccharomyces pombe (fission yeast): pof3

References:
  Mamnun YM et al. Fission yeast Mcl1 interacts with SCF(Pof3) and is required for centromere formation. Biochem Biophys Res Commun 350:125-30 (2006) doi:10.1016/j.bbrc.2006.09.024
  Katayama S et al. Fission yeast F-box protein Pof3 is required for genome integrity and telomere function. Mol Biol Cell 13:211-24 (2002) doi:10.1091/mbc.01-07-0333
